phosphatidylglycerol (dioctadecanoyl, n-C18:0) (cpd23600) in ModelSEED biochemistry

formula C42H82O10P, charge -1, mass 778.0; SMILES CCCCCCCCCCCCCCCCCC(=O)OC[C@H](COP(=O)([O-])OC[C@@H](O)CO)OC(=O)CCCCCCCCCCCCCCCCC; InChIKey FVJZSBGHRPJMMA-IOLBBIBUSA-M

MetaCyc CPD-12822

Formed in:
- H2O [inside] + ATP [inside] + phosphatidylglycerol (dioctadecanoyl, n-C18:0) [inside] => ADP [inside] + Phosphate [inside] + H+ [inside] + phosphatidylglycerol (dioctadecanoyl, n-C18:0) [outside] (rxn18205, EC 3.6.3.1)
- H2O + phosphatidylglycerophosphate (dioctadecanoyl, n-C18:0) => Phosphate + phosphatidylglycerol (dioctadecanoyl, n-C18:0) (rxn36936, EC 3.1.3.27)